Possible Homo sapiens genes, matched automatically to the figure's text: PLCG1, CCL5, CCR2, PLCB3, PLCB2, PLCD1, PLCG2, PLCE1, CCL2, PLCD4, AKT3, PLCB1, PLCB4, AKT1, PLCZ1, PLCD3, AKT2

Caption: A schematic presentation of the potential signaling pathway triggered by RANTES and MCP-1 through CC chemokine receptor 1/3/5 (CCR1/3/5) and CCR2. RANTES (belong to CC chemokine ligand 5) and MCP-1 (belong to CC chemokine ligand 2) stimulated cell migration via a G-protein-dependent pathway. MAPKs, phospholipase C (PLC) and Akt are activated as downstream events of G-protein-dependent activation of cytoskeleton re-arrangement. An arrowhead proposed the possible multiple intracellular target sites for ER, DeHE, Evo and/or Rut to inhibit RANTES- or MCP-1-evoked cell migration in HL-60-differentiated macrophages. (ER, the ethanol extract of E. rutaecarpa; DeHE, dehydroevodiamine; Evo, evodiamine; Rut, rutaecarpine).
Paper: Evodia rutaecarpa and Three Major Alkaloids Abrogate Influenza A Virus (H1N1)-Induced Chemokines Production and Cell Migration. Wen-Fei Chiou, et al. Evid Based Complement Alternat Med. 2011;2011:750513. PMC3139406, F7
Pathway figure: Schematic presentation of the potential signaling pathway triggered by RANTES and MCP-1 through CC chemokine receptor 1/3/5 (CCR1/3/5) and CCR2
